One subsystem of iCHOv1_DG44, a genome-scale metabolic model of Cricetulus griseus: 18 reactions and 11 genes.
The model file names no subsystems; reactions are grouped by the subsystem or pathway that their identifiers have in BiGG, VMH, KEGG or MetaCyc, so a group may be only a fragment of its pathway.

- Glycogen, structure 3 (glycogenin-7[1,4-Glc]) + 7 Phosphate → Tyr-194 of apo-glycogenin protein (primer for glycogen synthesis) + 7 D-Glucose 1-phosphate in the cytosol. Glycogen phosphorylase (amyls -> glc-D), encoded by Pygl or Pygb or Pygm. MetaNetX MNXR100267.
- Tyr-194 of apo-glycogenin protein (primer for glycogen synthesis) + 8 UDPglucose → Primed glycogenin (glycogenin-8[1,4-Glc]) + 8 H+ + 8 UDP in the cytosol. Glycogenin self-glucosylation, encoded by (Gyg1 and Gys2) or (Gyg1 and Gys1). MetaNetX MNXR143126.
- Primed glycogenin (glycogenin-8[1,4-Glc]) + 3 UDPglucose → Glycogen, structure 1 (glycogenin-11[1,4-Glc]) + 3 H+ + 3 UDP in the cytosol. Glycogen synthase (ggn -> glygn1), encoded by (Gyg1 and Gys2) or (Gyg1 and Gys1). MetaNetX MNXR143142.
- Glycogen, structure 1 (glycogenin-11[1,4-Glc]) → Glycogen, structure 2 (glycogenin-1,6-{7[1,4-Glc], 4[1,4-Glc]}) in the cytosol. 1,4-alpha-glucan branching enzyme (glygn1 -> glygn2), encoded by Gbe1. MetaNetX MNXR100154.
- Glycogen, structure 2 (glycogenin-1,6-{7[1,4-Glc], 4[1,4-Glc]}) + 3 Phosphate → Phosphorylase-limit dextrin (glycogenin-1,6{4[1,4-Glc], 4[1,4-Glc]}) + 3 D-Glucose 1-phosphate in the cytosol. Glycogen phosphorylase (glygn2 -> dxtrn), encoded by Pygl or Pygb or Pygm. MetaNetX MNXR100265.
- H2O + Maltoheptaose ⇌ D-Glucose + Maltohexaose in the extracellular space. Alpha-Amylase (EC 3.2.1.20), encoded by LOC100766318 or LOC100767001. MetaNetX MNXR101623.
- H2O + Maltotetraose ⇌ D-Glucose + Maltotriose in the extracellular space. Alpha-Amylase, encoded by LOC100766318 or LOC100767001. MetaNetX MNXR101620.
- H2O + Maltopentaose ⇌ D-Glucose + Maltotetraose in the extracellular space. Alpha-Amylase (EC 3.2.1.20, 3.2.1.74), encoded by LOC100766318 or LOC100767001. MetaNetX MNXR101621.
- H2O + Maltohexaose ⇌ D-Glucose + Maltopentaose in the extracellular space. Alpha-Amylase (EC 3.2.1.20), encoded by LOC100766318 or LOC100767001. MetaNetX MNXR101622.
- Maltodecaose + H2O ⇌ Maltononaose + D-Glucose in the extracellular space. Alpha-Amylase, encoded by LOC100766318 or LOC100767001. MetaNetX MNXR103497.
- H2O + Maltotriose → D-Glucose + Maltose in the extracellular space. Maltodextrin glucosidase (maltotriose), extracellular (EC 3.2.1.20), encoded by Mgam. MetaNetX MNXR101619.
- H2O + Maltose → 2 D-Glucose in the extracellular space. Alpha-glucosidase, extracellular (EC 3.2.1.20), encoded by Mgam. KEGG R00028; MetaNetX MNXR101350.
- 8 H2O + Starch, structure 1 (1,6-{7[1,4-Glc], 4[1,4-Glc]}) → 8 D-Glucose + Starch, structure 2 (1,6-{2[1,4-Glc], [1,4-Glc]}) in the extracellular space. Alpha-amylase, extracellular (strch1 -> strch2), encoded by LOC100766318 or LOC100767001. MetaNetX MNXR95832.
- H2O + Starch, structure 2 (1,6-{2[1,4-Glc], [1,4-Glc]}) → D-Glucose + Maltose in the extracellular space. Oligo-1,6-glucosidase (strch2 ->strch3), extracellular, encoded by Si. MetaNetX MNXR102084.
- Glycogen, structure 2 (glycogenin-1,6-{7[1,4-Glc], 4[1,4-Glc]}) + 8 H2O → 8 D-Glucose + Glycogen, structure 4 (glycogenin-1,6-{2[1,4-Glc], [1,4-Glc]}) in the extracellular space. Alpha-amylase, extracellular (glygn2 -> glygn4), encoded by LOC100766318 or LOC100767001. MetaNetX MNXR95833.
- Glycogen, structure 4 (glycogenin-1,6-{2[1,4-Glc], [1,4-Glc]}) + H2O → D-Glucose + Glycogen, structure 5 (glycogenin-2[1,4-Glc]) in the extracellular space. Oligo-1,6-glucosidase (glygn4 -> glygn5), extracellular, encoded by Si. MetaNetX MNXR102083.
- Glycogen, structure 5 (glycogenin-2[1,4-Glc]) + H2O → Tyr-194 of apo-glycogenin protein (primer for glycogen synthesis) + Maltose in the extracellular space. Glucoamylase, extracellular (glygn5 -> malt), encoded by Mgam. MetaNetX MNXR100033.
- H2O + UDPglucose → D-Glucose 1-phosphate + 2 H+ + UMP in the extracellular space. UDPglucose pyrophosphohydrolase Pyrimidine metabolism / Starch and sucrose metabolism EC:3.6.1.45 (EC 3.6.1.8, 3.6.1.9), no gene assigned. Rhea 29558, 29557; KEGG R00287; MetaNetX MNXR143430.

Subsystem: Starch and sucrose metabolism